MNXR195944: cinnamoyl-CoA reductase

Reaction: 5-hydroxyferuloyl-CoA + NADPH = 3 H(+) + 5-Hydroxyconiferaldehyde + NADP(+) + CoA
Mass and charge balanced.
Compounds:
- 5-hydroxyferuloyl-CoA (MNXM1369070; chebi:31136), C31H44N7O20P3S, charge 0, SMILES COC1=C(O)C(O)=CC(C=CC(=O)SCCNC(=O)CCNC(=O)[C@H](O)C(C)(C)COP(=O)(O)OP(=O)(O)OC[C@H]2O[C@@H](N3C=NC4=C3N=CN=C4N)[C@H](O)[C@@H]2OP(=O)(O)O)=C1
- NADPH (MNXM738702; chebi:57783), C21H26N7O17P3, charge -4, SMILES NC(=O)C1=CN([C@@H]2O[C@H](COP(=O)([O-])OP(=O)([O-])OC[C@H]3O[C@@H](N4C=NC5=C4N=CN=C5N)[C@H](OP(=O)([O-])[O-])[C@@H]3O)[C@@H](O)[C@H]2O)C=CC1
- H(+) (MNXM1; mnx:PROTON), H, charge 1, SMILES [H+]
- 5-Hydroxyconiferaldehyde (MNXM3506; chebi:31134), C10H10O4, charge 0, SMILES COC1=CC(/C=C/C=O)=CC(O)=C1O
- NADP(+) (MNXM5; chebi:58349), C21H25N7O17P3, charge -3, SMILES NC(=O)C1=CC=C[N+]([C@@H]2O[C@H](COP(=O)([O-])OP(=O)([O-])OC[C@H]3O[C@@H](N4C=NC5=C4N=CN=C5N)[C@H](OP(=O)([O-])[O-])[C@@H]3O)[C@@H](O)[C@H]2O)=C1
- CoA (MNXM727276; chebi:57287), C21H32N7O16P3S, charge -4, SMILES CC(C)(COP(=O)([O-])OP(=O)([O-])OC[C@H]1O[C@@H](N2C=NC3=C2N=CN=C3N)[C@H](O)[C@@H]1OP(=O)([O-])[O-])[C@@H](O)C(=O)NCCC(=O)NCCS
EC numbers: 1.2.1.44 (cinnamoyl-CoA reductase)

The same reaction in each source database:
- SABIO-RK 6144: H+ + NADPH + 5-Hydroxyferuloyl-CoA = NADP+ + Coenzyme A + 5-Hydroxyconiferaldehyde
